A biochemical reaction

Equation:
Adenosine 3',5'-bisphosphate + H2O <=> AMP + Orthophosphate

Compounds:
H2O (C00001, H2O)
Orthophosphate (C00009, H3PO4)
AMP (C00020, C10H14N5O7P)
Adenosine 3',5'-bisphosphate (C00054, C10H15N5O10P2)

Substrate-product pairs:
AMP / Adenosine 3',5'-bisphosphate (RC00078)

The reaction described above: adenosine-3',5'-bisphosphate 3'-phosphohydrolase
KEGG reaction R00188

Enzymes:
3'(2'),5'-bisphosphate nucleotidase (EC 3.1.3.7)
3',5'-nucleoside bisphosphate phosphatase (EC 3.1.3.97)

Orthologs:
3'(2'), 5'-bisphosphate nucleotidase (cysQ, MET22, K01082): human BPNT1; budding yeast MET22; Arabidopsis AT4G05090, HL; E. coli cysQ
bifunctional oligoribonuclease and PAP phosphatase NrnA (nrnA, K06881)
3',5'-nucleoside bisphosphate phosphatase (K07053): Arabidopsis AT2G13840; E. coli rnm
3'(2'), 5'-bisphosphate nucleotidase / inositol polyphosphate 1-phosphatase (SAL, K15422): Arabidopsis AT5G09290, SAL1, AT5G63990, SAL2
Golgi-resident PAP phosphatase (IMPAD1, IMPA3, K15759): human BPNT2

Cross-references:
RHEA: 10043
